MNXR171036: reaction in the MetaNetX namespace

Reaction: (11Z)-eicosenoate + H(+) + glycerol = 1-(11Z-eicosenoyl)-glycerol + H2O
Mass and charge balanced.
Compounds:
- (11Z)-eicosenoate (MNXM1107952; chebi:32426), C20H37O2, charge -1, SMILES CCCCCCCC/C=C\CCCCCCCCCC(=O)[O-]
- H(+) (MNXM1; mnx:PROTON), H, charge 1, SMILES [H+]
- glycerol (MNXM89612; chebi:17754), C3H8O3, charge 0, SMILES OCC(O)CO
- 1-(11Z-eicosenoyl)-glycerol (MNXM746744; chebi:142496), C23H44O4, charge 0, SMILES CCCCCCCC/C=C\CCCCCCCCCC(=O)OCC(O)CO
- H2O (WATER; mnx:WATER), H2O, charge 0, SMILES [H]O[H]

The same reaction in each source database:
- Rhea 58076: 1-(11Z-eicosenoyl)-glycerol + H2O = (11Z)-eicosenoate + glycerol + H(+)
